Neuromedin U
KEGG compound C15869
Also called: NMU

Properties:
Sequence: Phe Arg Val Asp Glu Glu Phe Gln Ser Pro Phe Ala Ser Gln Ser Arg Gly Tyr Phe Leu Phe Arg Pro Arg Asn-NH2
Type: Peptide
Organism: Homo sapiens

Classification:
Bioactive peptides > Neuropeptides > Feeding-related peptide

Cross-references:
PubChem: 47205189
ChEBI: 80142
